EC 2.7.1.113: deoxyguanosine kinase (BRENDA) (part 3 of 4)
Reaction: ATP + deoxyguanosine = ADP + dGMP

kcat/KM:
- 0.000358 mM-1 s-1 for deoxythymidine (at pH 8.0, temperature not specified in the publication); Xenopus laevis [Mutahir 2016]
- 0.00196 mM-1 s-1 for deoxyuridine (at pH 8.0, temperature not specified in the publication); Xenopus laevis [Mutahir 2016]
- 0.11 mM-1 s-1 for deoxyadenosine (at pH 8.0, temperature not specified in the publication); Xenopus laevis [Mutahir 2016]
- 0.115 mM-1 s-1 for deoxycytidine (at pH 8.0, temperature not specified in the publication); Xenopus laevis [Mutahir 2016]
- 227 mM-1 s-1 for deoxyguanosine (at pH 8.0, temperature not specified in the publication); Xenopus laevis [Mutahir 2016]

Specific activity:
- catalytic efficiencies of wild-type and muztant enzymes; Homo sapiens [Wang 2003]
- catalytic efficiencies, wild-type and mutant enzymes; Homo sapiens [Wang 2005]
- 0.0000032 µmol/min/mg (CEM lymphocytes); Homo sapiens [Rylova 2005]
- 0.0000338 µmol/min/mg; Sus scrofa [Green 1979]
- 0.0000635 µmol/min/mg (differentiated adipocytes); Homo sapiens [Rylova 2005]
- 0.0007 µmol/min/mg; Mus musculus [Barker 1981]
- 0.007 µmol/min/mg (purified recombinant enzyme, substrates deoxyguanosine and ATP); Homo sapiens [Krawiec 2003a]
- 0.0103 µmol/min/mg; Homo sapiens [Yamada 1982]
- 0.023 µmol/min/mg (substrate 2'-deoxyguanosine and ATP); Homo sapiens [Krawiec 2003b]
- 0.028 µmol/min/mg (using 9-beta-D-arabinofuranosylguanine as substrate, in the presence of 1 mM deoxycytidine, in 50 mM Tris-HCl (pH 7.6) containing 5 mM ATP, 4 mM dithiothreitol, 10 mM sodium fluoride and 5 mM MgCl2); Homo sapiens [Lotfi 2006]
- 0.04-0.05 µmol/min/mg (recombinant mitochondrial deoxyguanosine kinase); Homo sapiens [Sjoberg 1998]
- 0.058 µmol/min/mg (using deoxyguanosine as substrate, in the presence of 1 mM deoxycytidine, in 50 mM Tris-HCl (pH 7.6) containing 5 mM ATP, 4 mM dithiothreitol, 10 mM sodium fluoride and 5 mM MgCl2); Homo sapiens [Lotfi 2006]
- 0.073 µmol/min/mg (using 2-chlorodeoxyadenosine as substrate, in the presence of 1 mM deoxycytidine, in 50 mM Tris-HCl (pH 7.6) containing 5 mM ATP, 4 mM dithiothreitol, 10 mM sodium fluoride and 5 mM MgCl2); Homo sapiens [Lotfi 2006]
- 0.54 µmol/min/mg (enzyme in crude recombinant Escherichia coli cell extract, substrate 2'-deoxyguanosine); Bacillus subtilis [Andersen 2001]
- 0.8 µmol/min/mg (crude enzyme, at pH and °C); Bacillus subtilis [Li 2015]
- 2.3 µmol/min/mg (dAdo/dCyd kinase in crude recombinant Escherichia coli cell extract, substrate 2'-deoxyadenosine or 2'-deoxycytidine); Bacillus subtilis [Andersen 2001]
- 8.1 µmol/min/mg (purified recombinant enzyme, substrate 2'-deoxyguanosine); Bacillus subtilis [Andersen 2001]
- 8.1 µmol/min/mg (recombinant deoxyguanosine kinase); Bacillus subtilis [Andersen 2001]

Function:
- malfunction (dGK depletion in cells results in lower sensitivity to 2-fluoro-9-beta-D-arabinofuranosyladenine, gemcitabine, clofarabine, and 9-beta-D-arabinofuranosylguanine, but slightly higher sensitivity to cladribine and cytarabine); Homo sapiens [Fyrberg 2008]
- malfunction (deoxyguanosine kinase deficiency associated with mutations in the deoxyguanosine kinase gene is responsible for hepatic mitochondrial depletion syndrome phenotype, the disease is characterized by tissue-specific pathology. Deoxyguanosine kinase gene mutations combined with impaired glucose homeostasis and iron overload features cause lethal progressive liver failure in infants); Homo sapiens [Pronicka 2011]
- malfunction (deoxyguanosine kinase deficiency is the commonest type of mitochondrial DNA depletion associated with a hepatocerebral phenotype, deoxyguanosine kinase deficiency is associated with a variable clinical phenotype, long-term survival is best predicted by the absence of profound hypotonia, significant psychomotor retardation, or nystagmus. In the presence of these features, there is increased mortality, and liver transplantation does not confer increased survival); Homo sapiens [Dimmock 2008b]
- malfunction (loss of enzyme function results in the depletion of mitochondrial DNA relative to nuclear DNA. Recessive deoxyguanosine kinase deficiency causes juvenile onset mitochondrial myopathy and is the cause of an infantile onset hepatocerebral mitochondrial disease including significant hepatic failure with nystagmus and hypotonia. Mitochondrial DNA depletion in cells from a patient presenting with mitochondrial myopathy caused by a mutation in the enzyme); Homo sapiens [Buchaklian 2012]
- malfunction (mitochondrial DNA depletion due to deoxyguanosine kinase deficiency is a devastating mitochondrial disease of infancy characterized by liver failure and encephalopathy and invariably a fatal outcome. The cytoplasmic deoxycytine kinase supplemented with external substrates may compensate for the deficient deoxyguanosine kinase); Homo sapiens [Saada 2008]
- malfunction (mutations in deoxyguanosine kinase cause mitochondrial DNA depletion and a clinical phenotype that consists of neonatal liver failure, nystagmus, and hypotonia); Homo sapiens [Dimmock 2008a]
- malfunction (the depletion of the enzyme robustly inhibits lung adenocarcinoma tumor growth, metastasis, and cancer stem-like cell self-renewal); Homo sapiens [Lin 2019]
- physiological function (deoxyguanosine kinase is responsible for phosphorylation of purine deoxyribonucleosides in the mitochondrial matrix. The main supply of purine dNTPs for mtDNA synthesis comes from the salvage pathway initiated by the enzyme); Homo sapiens [Buchaklian 2012]
- physiological function (the enzyme is required for cancer cell stemness in lung adenocarcinoma. The enzyme is required for the biogenesis of respiratory complex I and mitochondrial oxidative phosphorylation, which in turn regulates cancer stem-like cell self-renewal through AMP-activated kinase-YAP1 signaling); Homo sapiens [Lin 2019]

Expression:
- down-regulated (enzyme expression is downregulated by didanosine (2',3'-dideoxyinosine) to about 40%); Homo sapiens [Sun 2014b]
- down-regulated (treatment with 3'-azido-2',3'-dideoxythymidine (zidovudine) treatment leads to downregulation of the mitochondrial enzyme in U2OS cells. Incubation with 1 mM tert-butylhydroperoxide results in 80% and 65% reductions in mitochondrial protein levels. Similarly, incubation with 2 mM diamide leads to about 50% decreases in enzyme expression); Homo sapiens [Sun 2014a]

Localisation:
- the enzyme leaks out into the cytosol during cell apoptosis; Homo sapiens [Eriksson 2002]
- cytosol (deoxyguanosine kinase 2); Mus musculus [Petrakis 1999]
- mitochondrial matrix; Homo sapiens [Jullig 2000, Eriksson 2002, Van Rompay 2003]
- mitochondrion; Bos taurus, Homo sapiens, Mus musculus, Xenopus laevis [Gower 1979, Park 1995, Sjoberg 1998, Zhu 1998, Petrakis 1999, Jullig 2000, Rylova 2005, Wang 2003, Piskur 2004, Wang 2005, Al-Madhoun 2004, Fyrberg 2007, Mousson de Camaret 2007, Franco 2007, Dimmock 2008a, Saada 2008, Sun 2014a, Sun 2014b, Vilarinho 2016, Lin 2019, Mutahir 2016]
- mitochondrion (N-terminal enzyme sequence contains a mitochondrial import signal); Homo sapiens [Van Rompay 2003]
- mitochondrion (deoxyguanosine kinase is encoded by the nuclear DNA and transported into the mitochondria); Homo sapiens [Buchaklian 2012]
- mitochondrion (enzyme possesses an N-terminal mitochondrial import signal); Homo sapiens [Eriksson 2002]
- mitochondrion (membrane associated); Bos taurus [Park 1988]
- mitochondrion (mitochondrial deoxguanosine kinase is redistributed to the cytosol during apoptosis); Homo sapiens [Jullig 2001]
- soluble; Mus musculus [Barker 1981]

Source tissue:
- enzyme is expressed in most tissues, enzyme expression throughout the cell cycle; Homo sapiens [Van Rompay 2003]
- A-549 cell; Homo sapiens [Lin 2019]
- adipocyte; Homo sapiens [Rylova 2005]
- AX-4 cell; Dictyostelium discoideum [Sandrini 2007]
- B-cell; Homo sapiens [Lotfi 2006]
- brain; Bos taurus, Homo sapiens [Herrstrom Sjoberg 2001, Eriksson 2002, Van Rompay 2003]
- brain (low expression levels); Mus musculus [Petrakis 1999]
- CCRF-CEM cell (3fold increase when cells start to proliferate); Homo sapiens [Fyrberg 2007]
- CEM cell; Homo sapiens [Fyrberg 2007, Fyrberg 2008]
- CEM cell (proliferating lymphocyte); Homo sapiens [Rylova 2005]
- embryo; Homo sapiens [Jullig 2001]
- embryo (human epithelial kidney 293 cells); Homo sapiens [Jullig 2000]
- fibroblast; Homo sapiens [Mousson de Camaret 2007, Saada 2008]
- fibroblast (from forearm skin); Homo sapiens [Mousson de Camaret 2007]
- fibroblast (genotyping of the enzyme splicing variants and mutants in fibroblast cell lines); Homo sapiens [Buchaklian 2012]
- heart; Bos taurus [Herrstrom Sjoberg 2001]
- HeLa cell; Homo sapiens [Franco 2007]
- HL-60 cell; Homo sapiens [Fyrberg 2007]
- HL-60 cell (3fold increase when cells start to proliferate); Homo sapiens [Fyrberg 2007]
- K-562 cell; Homo sapiens [Fyrberg 2007]
- K-562 cell (no increase in activity when cells proliferate); Homo sapiens [Fyrberg 2007]
- kidney; Homo sapiens [Jullig 2001]
- kidney (human epithelial kidney 293 cells); Homo sapiens [Jullig 2000]
- leukemia cell; Homo sapiens [Lotfi 2006]
- liver; Bos taurus, Homo sapiens [Park 1988, Park 1995, Herrstrom Sjoberg 2001, Eriksson 2002, Wang 2005, Van Rompay 2003, Mousson de Camaret 2007, Dimmock 2008a, Pronicka 2011]
- liver (low expression); Mus musculus [Petrakis 1999]
- lung adenocarcinoma cell; Homo sapiens [Lin 2019]
- lung adenocarcinoma cell line (human lung adenocarcinoma cell line PDC-027); Homo sapiens [Lin 2019]
- lung adenocarcinoma cell line (human lung adenocarcinoma cell line PDC-236); Homo sapiens [Lin 2019]
- lung adenocarcinoma cell line (human lung adenocarcinoma cell line PDC-251); Homo sapiens [Lin 2019]
- lung squamous cell carcinoma cell; Homo sapiens [Lin 2019]
- lymphoblast; Homo sapiens [Lotfi 2002]
- lymphoblast (CEM cells); Homo sapiens [Jullig 2000, Rodriguez 2002]
- lymphoblast (acute T lymphoblastic leukemia molt-4 cells); Homo sapiens [Jullig 2001]
- lymphocyte; Homo sapiens [Rylova 2005]
- lymphoid tissue; Homo sapiens [Eriksson 2002, Van Rompay 2003]
- MOLT-4 cell; Homo sapiens [Fyrberg 2007]
- MOLT-4 cell (3fold increase when cells start to proliferate); Homo sapiens [Fyrberg 2007]
- muscle; Homo sapiens [Van Rompay 2003]
- NCI-H1650 cell; Homo sapiens [Lin 2019]
- NCI-H292 cell; Homo sapiens [Lin 2019]
- pancreatic adenocarcinoma cell (cell lines PanC-1 and MIA PaCa-2); Homo sapiens [Zhu 1998]
- placenta; Homo sapiens [Yamada 1982]
- skeletal muscle; Homo sapiens [Wang 2005]
- skin; Sus scrofa, Homo sapiens [Green 1979, Eriksson 2002]
- skin (neonatal skin tissue); Mus musculus [Barker 1981]
- spleen; Homo sapiens [Eriksson 2002]
- spleen (high expression levels); Mus musculus [Petrakis 1999]
- thymus; Bos taurus [Gower 1979, Herrstrom Sjoberg 2001]
- thymus (high expression); Mus musculus [Petrakis 1999]
- thymus (high expression levels); Mus musculus [Petrakis 1999]
- U2OS cell; Homo sapiens [Sun 2014a, Sun 2014b]

Variants:
- C-terminally truncated mutants are catalytically inactive, naturally occuring genetic defects/mutations, overview; Homo sapiens [Wang 2003]
- duplication of bases 763 to 766 in exon 6 results in a truncated non-functional protein, very low residual activity; Homo sapiens [Mousson de Camaret 2007]
- frame shift mutation c.80delC causes a truncated polypeptide of 64 amino acids and frame shift mutation c763_c766dupGATT results in a truncated polypeptide of 256 amino acids, the c.591G>A nucleotide substitution, located at the end of exon 4 does not result in amino acid change (p.Q197Q), but it changes the consensus splice site sequence, this is predicted to result in aberrant splicing, the frame shift mutation c.605_c.606delGA produces a premature stop codon and a truncated protein of 214 amino acids; Homo sapiens [Dimmock 2008a]
- identification of deoxyguanosine kinase gene mutations. Most frequent mutation identified in patients with liver pathology is the c.3G>A substitution in the DGUOK exon 1, potentially causing a severe impairment in the synthesis of the protein, geno-y and phenotypes, overview; Homo sapiens [Pronicka 2011]
- A2S (resulting from a base change G to T at position 4, a G base change immediately after the start codon is likely to affect start codon recognition by the ribosome the patient has an additional base change G to A at position 591 results in skipping of exon 4, very low residual activity); Homo sapiens [Mousson de Camaret 2007]
- D255Y/D255Y (the mutation is associated with deoxyguanosine kinase deficiency); Homo sapiens [Dimmock 2008b]
- D78A (no deoxyguanosine kinase activity); Lactobacillus acidophilus [Hong 1995]
- D78E (no deoxyguanosine kinase activity); Lactobacillus acidophilus [Hong 1995]
- D78N (no deoxyguanosine kinase activity); Lactobacillus acidophilus [Hong 1995]
- D84A (1% of wild-type activity); Lactobacillus johnsonii [Park 2002]
- D84E (41% of wild-type activity, not inhibited by dGTP and dATP); Lactobacillus johnsonii [Park 2002]
- D84N (5% of wild-type activity); Lactobacillus johnsonii [Park 2002]
- E165V (naturally occuring enzyme mutation involved in mitochondrial depletion syndrome); Homo sapiens [Pronicka 2011]
- E227K (site-directed mutagenesis, mutation is naturally found in patients, unaltered Km but very low Vmax for all substrates compared to the wild-type enzyme); Homo sapiens [Wang 2003]
- F256X (naturally occuring enzyme mutation involved in mitochondrial depletion syndrome); Homo sapiens [Pronicka 2011]
- H226R (the mutation is associated with a clinical phenotype that consists of neonatal liver failure, nystagmus and hypotonia); Homo sapiens [Dimmock 2008a]
- I43T (the mutation is associated with infantile mitochondrial DNA depletion syndrome); Homo sapiens [Fang 2017]
- K51Q (the p.K51Q alteration changes the basic amino acid lysine to the uncharged polar amino acid glutamine in the ATP binding site and is expected to interfere with enzymatic function, the mutation is associated with a clinical phenotype that consists of neonatal liver failure, nystagmus and hypotonia); Homo sapiens [Dimmock 2008a]
- L250S (naturally occurring mutation in a patient with mitochondrial DNA depletion syndrome, patient shows rapidly progressing, early onset fatal liver failure associated with profoundly decreased mtDNA levels in liver and, to a lesser extent, in skeletal muscle, mutation is introduced into the enzyme cDNA via site-directed mutagenesis, the mutant enzyme shows 0.5% remaining activity compared to the wild-type enzyme); Homo sapiens [Wang 2005]
- L250S/M1T (the mutation is associated with deoxyguanosine kinase deficiency); Homo sapiens [Dimmock 2008b]
- L266R (10% residual activity); Homo sapiens [Mousson de Camaret 2007]
- L266R (father of patient with double mutant, 42 of the mean control value for 2'-deoxyguanosine, and 41 of the mean control value for 2'-deoxyadenosine); Homo sapiens [Mousson de Camaret 2007]
- M1I (naturally occuring enzyme mutation involved in mitochondrial depletion syndrome); Homo sapiens [Pronicka 2011]
- M1V/M1I (the mutation is associated with deoxyguanosine kinase deficiency); Homo sapiens [Dimmock 2008b]
- N46S (14% residual activity); Homo sapiens [Mousson de Camaret 2007]
- N46S (mother and brother of patient with double mutant, 61 and 45% of the mean control value for 2'-deoxyguanosine, and 59 and 44% of the mean control value for 2'-deoxyadenosine); Homo sapiens [Mousson de Camaret 2007]
- N46S (the mutation is associated with a clinical phenotype that consists of neonatal liver failure, nystagmus and hypotonia); Homo sapiens [Dimmock 2008a]
- N46S (the mutation is associated with familial idiopathic noncirrhotic portal hypertension); Homo sapiens [Vilarinho 2016]
- N46S/L266R (naturally occuring mutation, 14 and 10% residual activity as compared with controls with deoxyguanosine and deoxyadenosine, patient shows improved liver tests starting from age 46 month, at age 10 years clinically healthy); Homo sapiens [Mousson de Camaret 2007]
- N46S/L266R (the mutation is associated with deoxyguanosine kinase deficiency); Homo sapiens [Dimmock 2008b]
- R105* (the mutation is associated with infantile mitochondrial DNA depletion syndrome); Homo sapiens [Fang 2017]
- R118C (the mutation is associated with a clinical phenotype that consists of neonatal liver failure, nystagmus and hypotonia); Homo sapiens [Dimmock 2008a]
- R142K (site-directed mutagenesis, mutation is naturally found in patients, low activity with dG, no activity with dA compared to the wild-type enzyme); Homo sapiens [Wang 2003]
- R142K/E227K (the mutation is associated with deoxyguanosine kinase deficiency); Homo sapiens [Dimmock 2008b]
- R79k (50% of wild-type deoxyguanosine kinase activity); Lactobacillus acidophilus [Hong 1995]
- S52F/S52F (the mutation is associated with deoxyguanosine kinase deficiency); Homo sapiens [Dimmock 2008b]
- W178X (the mutation is associated with a clinical phenotype that consists of neonatal liver failure, nystagmus and hypotonia); Homo sapiens [Dimmock 2008a]
- W65X (the mutation is associated with a clinical phenotype that consists of neonatal liver failure, nystagmus and hypotonia); Homo sapiens [Dimmock 2008a]
- Y191C (the mutation is associated with a clinical phenotype that consists of neonatal liver failure, nystagmus and hypotonia); Homo sapiens [Dimmock 2008a]

Subunits:
- ternary and quarternary structure analysis, overview; Homo sapiens [Eriksson 2002]
- dimer (2 * 24147, electrospray mass spectrometry); Bacillus subtilis [Andersen 2001]
- dimer (2 * 24147, recombinant enzyme, electrospray mass spectrometry); Bacillus subtilis [Andersen 2001]
- dimer (2 * 27200, heterodimeric dAK/dGK complex, SDS-PAGE); Lactobacillus acidophilus [Ikeda 1994]
- dimer (2 * 28000, mitochondrial deoxyguanosine kinase, SDS-PAGE); Bos taurus [Park 1988]
- dimer (2 * 29000, second mayor band at 35000 Da, SDS-PAGE); Homo sapiens [Yamada 1982]
- dimer (2 * 30000); Homo sapiens [Eriksson 2002]

Molecular weight:
- 24147 Da (2 * 24147, electrospray mass spectrometry); Bacillus subtilis [Andersen 2001]
- 24147 Da (2 * 24147, recombinant enzyme, electrospray mass spectrometry); Bacillus subtilis [Andersen 2001]
- 27200 Da (2 * 27200, heterodimeric dAK/dGK complex, SDS-PAGE); Lactobacillus acidophilus [Ikeda 1994]
- 28000 Da (2 * 28000, mitochondrial deoxyguanosine kinase, SDS-PAGE); Bos taurus [Park 1988]
- 29000 Da (2 * 29000, second mayor band at 35000 Da, SDS-PAGE); Homo sapiens [Yamada 1982]
- 30000 Da (2 * 30000); Homo sapiens [Eriksson 2002]
- 30000 Da (SDS-PAGE); Dictyostelium discoideum [Sandrini 2007]
- 44000 Da (glycerol density gradient centrifugation); Mus musculus [Barker 1981]
- 49000 Da (recombinant deoxyguanosine kinase, gel filtration); Bacillus subtilis [Andersen 2001]
- 49000 Da (recombinant enzyme, gel filtration); Bacillus subtilis [Andersen 2001]
- 56000 Da (mitochondrial deoxyguanosine kinase, equilibrium sedimentation centrifugation); Bos taurus [Park 1988]
- 58000 Da (gel filtration); Homo sapiens [Yamada 1982]
- 58500 Da (gel filtration); Sus scrofa [Green 1979]

pH optimum:
- 5.2 (substrate deoxyguanosine); Mus musculus [Barker 1981]
- 5.5; Bos taurus [Park 1988]
- 6 (cosubstrate ATP); Homo sapiens [Yamada 1982]
- 6.8 (cosubstrate ATP, addition of dTTP); Homo sapiens [Yamada 1982]
- 7 (cosubstrate dTTP); Homo sapiens [Yamada 1982]
- 7.4 (cosubstrates dTTP or UTP); Bos taurus [Park 1988]
- 7.5 (assay at); Homo sapiens [Krawiec 2003a]
- 7.6 (assay at); Homo sapiens [Feng 2004, Rylova 2005, Wang 2003, Wang 2005]
- 8.5; Sus scrofa [Green 1979]
- 9; Bacillus subtilis [Andersen 2001]
- 9 (broad optimum); Bacillus subtilis [Andersen 2001]

pH range:
- 4.5-9 (approx. 20% of maximal activity at pH 4.5 and pH 6.5 respectively, approx. 10% of maximal activity at pH 9.0); Mus musculus [Barker 1981]
- 5 (rapid decrease of activity below); Bos taurus [Park 1988]
- 5-9 (approx. 55% of maximal activity at pH 5.5 and pH 9, plateau with approx. 85% of maximal activity at pH 6.0-7.5); Sus scrofa [Green 1979]
- 5.6-9 (more than 80% of maximal activity at pH 7.5 and pH 11.5, respectively, 60% of maximal activity at pH 6.0, complete loss of activity below pH 5.6); Bacillus subtilis [Andersen 2001]
- 6-11.5 (over 80% of maximal activity at pH 7.5 and pH 11.5, about 60% of maximal activity at pH 6.0, enzyme is completely inactive below pH 5.6); Bacillus subtilis [Andersen 2001]

Temperature optimum:
- 37 assay at; Homo sapiens [Al-Madhoun 2004]
- 37 °C; Sus scrofa [Green 1979]
- 37 °C (assay at); Bacillus subtilis, Homo sapiens [Andersen 2001, Krawiec 2003a, Feng 2004]
- 37-40 °C; Bos taurus [Park 1988]

Temperature range:
- 30-53 °C (17% loss of activity at 53°C, 50% loss of activity at 30°C and 53°C); Sus scrofa [Green 1979]

pI:
- 5.9; Bos taurus [Park 1988]
- 5.9 (mitochondrial deoxyguanosine kinase, isoelectric focusing); Bos taurus [Gower 1979]

References:
[Barker 1981] Barker, J.; Lewis, R.A. Deoxyguanosine kinase of neonatal mouse skin tissue (1981), Biochim. Biophys. Acta, 658, 111-123.
[Gower 1979] Gower, W.R.; Carr, M.C.; Ives, D.H. Deoxyguanosine kinase. Distinct molecular forms in mitochondria and cytosol (1979), J. Biol. Chem., 254, 2180-2183.
[Park 1988] Park, I.; Ives, D.H. Properties of a highly purified mitochondrial deoxyguanosine kinase (1988), Arch. Biochem. Biophys., 266, 51-60.
[Green 1979] Green, F.J.; Lewis, R.A. Partial purification and characterization of deoxyguanosine kinase from pig skin (1979), Biochem. J., 183, 547-553.
[Yamada 1982] Yamada, Y.; Goto, H.; Ogasawara, N. Deoxyguanosine kinase from human placenta (1982), Biochim. Biophys. Acta, 709, 265-272.
[Park 1995] Park, I.; Ives, D.H. Kinetic mechanism and end-product regulation of deoxyguanosine kinase from beef liver mitochondria (1995), J. Biochem., 117, 1058-1061.
[Sjoberg 1998] Sjoberg, A.H.; Wang, L.; Eriksson, S. Substrate specificity of human recombinant mitochondrial deoxyguanosine kinase with cytostatic and antiviral purine and pyrimidine analogs (1998), Mol. Pharmacol., 53, 270-273.
[Zhu 1998] Zhu, C.; Johansson, M.; Permert, J.; Karlsson, A. Enhanced cytotoxicity of nucleoside analogs by overexpression of mitochondrial deoxyguanosine kinase in cancer cell lines (1998), J. Biol. Chem., 273, 14707-14711.
[Petrakis 1999] Petrakis, T.G.; Ktistaki, E.; Wang, L.; Eriksson, S.; Talianidis, I. Cloning and characterization of mouse deoxyguanosine kinase. Evidence for a cytoplasmic isoform (1999), J. Biol. Chem., 274, 24726-24730.
[Jullig 2000] Jullig, M.; Eriksson, S. Mitochondrial and submitochondrial localization of human deoxyguanosine kinase (2000), Eur. J. Biochem., 267, 5466-5472.
[Jullig 2001] Jullig, M.; Eriksson, S. Apoptosis induces efflux of the mitochondrial matrix enzyme deoxyguanosine kinase (2001), J. Biol. Chem., 276, 24000-24004.
[Andersen 2001] Andersen, R.B.; Neuhard, J. Deoxynucleoside kinases encoded by the yaaG and yaaF genes of Bacillus subtilis. Substrate specificity and kinetic analysis of deoxyguanosine kinase with UTP as the preferred phosphate donor (2001), J. Biol. Chem., 276, 5518-5524.
[Herrstrom Sjoberg 2001] Herrstrom Sjoberg, A.; Wang, L.; Eriksson, S. Antiviral guanosine analogs as substrates for deoxyguanosine kinase: implications for chemotherapy (2001), Antimicrob. Agents Chemother., 45, 739-742.
[Lotfi 2002] Lotfi, K.; Mansson, E.; Peterson, C.; Eriksson, S.; Albertioni, F. Low level of mitochondrial deoxyguanosine kinase is the dominant factor in acquired resistance to 9-beta-D-arabinofuranosylguanine cytotoxicity (2002), Biochem. Biophys. Res. Commun., 293, 1489-1496.
[Park 2002] Park, I.; Ives, D.H. Mutations within the putative active site of heterodimeric deoxyguanosine kinase block the allosteric activation of the deoxyadenosine kinase subunit (2002), J. Biochem. Mol. Biol., 35, 244-247.
[Hong 1995] Hong, Y.S.; Ma, G.T.; Ives, D.H. Directed mutagenesis of deoxyguanosine site at arginine 79 up-regulates turnover on deoxyadenosine kinase subunit of heterodimeric enzyme from Lactobacillus acidophilus R26 (1995), J. Biol. Chem., 270, 6602-6606.
[Ikeda 1994] Ikeda, S.; Ma, G.T.; Ives, D.H. Heterodimeric deoxynucleoside kinases of Lactobacillus acidophilus R-26: functional assignment of subunits using limited proteolysis controlled by end-product inhibitors (1994), Biochemistry, 33, 5328-5334.
[Rodriguez 2002] Rodriguez, C.O., Jr.; Mitchell, B.S.; Ayres, M.; Eriksson, S.; Gandhi, V. Arabinosylguanine is phosphorylated by both cytoplasmic deoxycytidine kinase and mitochondrial deoxyguanosine kinase (2002), Cancer Res., 62, 3100-3105.
[Krawiec 2003a] Krawiec, K.; Kierdaszuk, B.; Shugar, D. Inorganic tripolyphosphate (PPP(i)) as a phosphate donor for human deoxyribonucleoside kinases (2003), Biochem. Biophys. Res. Commun., 301, 192-197.
[Feng 2004] Feng, J.Y.; Parker, W.B.; Krajewski, M.L.; Deville-Bonne, D.; Veron, M.; Krishnan, P.; Cheng, Y.C.; Borroto-Esoda, K. Anabolism of amdoxovir: phosphorylation of dioxolane guanosine and its 5'-phosphates by mammalian phosphotransferases (2004), Biochem. Pharmacol., 68, 1879-1888.
[Rylova 2005] Rylova, S.N.; Albertioni, F.; Flygh, G.; Eriksson, S. Activity profiles of deoxynucleoside kinases and 5'-nucleotidases in cultured adipocytes and myoblastic cells: insights into mitochondrial toxicity of nucleoside analogs (2005), Biochem. Pharmacol., 69, 951-960.
[Eriksson 2002] Eriksson, S.; Munch-Petersen, B.; Johansson, K.; Eklund, H. Structure and function of cellular deoxyribonucleoside kinases (2002), Cell. Mol. Life Sci., 59, 1327-1346.
[Wang 2003] Wang, L.; Eriksson, S. Mitochondrial deoxyguanosine kinase mutations and mitochondrial DNA depletion syndrome (2003), FEBS Lett., 554, 319-322.
[Piskur 2004] Piskur, J.; Sandrini, M.P.B.; Knecht, W.; Munch-Petersen, B. Animal deoxyribonucleoside kinases: 'forward' and 'retrograde' evolution of their substrate specificity (2004), FEBS Lett., 560, 3-6.
[Wang 2005] Wang, L.; Limongelli, A.; Vila, M.R.; Carrara, F.; Zeviani, M.; Eriksson, S. Molecular insight into mitochondrial DNA depletion syndrome in two patients with novel mutations in the deoxyguanosine kinase and thymidine kinase 2 genes (2005), Mol. Genet. Metab., 84, 75-82.
[Krawiec 2003b] Krawiec, K.; Kierdaszuk, B.; Kalinichenko, E.N.; Rubinova, E.B.; Mikhailopulo, I.A.; Eriksson, S.; Munch-Petersen, B.; Shugar, D. Ability of adenosine-2'(3')-deoxy-3'(2')-triphosphates and related analogues to replace ATP as phosphate donor for all human and Drosphila melanogaster deoxyribonucleoside kinases (2003), Nucleosides Nucleotides Nucleic Acids, 22, 1525-1529.
[Al-Madhoun 2004] Al-Madhoun, A.S.; Eriksson, S.; Wang, Z.X.; Naimi, E.; Knaus, E.E.; Wiebe, L.I. Phosphorylation of isocarbostyril- and difluorophenyl-nucleoside thymidine mimics by the human deoxynucleoside kinases (2004), Nucleosides Nucleotides Nucleic Acids, 23, 1865-1874.
[Van Rompay 2003] Van Rompay, A.R.; Johansson, M.; Karlsson, A. Substrate specificity and phosphorylation of antiviral and anticancer nucleoside analogues by human deoxyribonucleoside kinases and ribonucleoside kinases (2003), Pharmacol. Ther., 100, 119-139.
[Fyrberg 2007] Fyrberg, A.; Albertioni, F.; Lotfi, K. Cell cycle effect on the activity of deoxynucleoside analogue metabolising enzymes (2007), Biochem. Biophys. Res. Commun., 357, 847-853.
[Mousson de Camaret 2007] Mousson de Camaret, B.; Taanman, J.W.; Padet, S.; Chassagne, M.; Mayencon, M.; Clerc-Renaud, P.; Mandon, G.; Zabot, M.T.; Lachaux, A.; Bozon, D. Kinetic properties of mutant deoxyguanosine kinase in a case of reversible hepatic mtDNA depletion (2007), Biochem. J., 402, 377-385.
[Lotfi 2006] Lotfi, K.; Karlsson, K.; Fyrberg, A.; Juliusson, G.; Jonsson, V.; Peterson, C.; Eriksson, S.; Albertioni, F. The pattern of deoxycytidine- and deoxyguanosine kinase activity in relation to messenger RNA expression in blood cells from untreated patients with B-cell chronic lymphocytic leukemia (2006), Biochem. Pharmacol., 71, 882-890.
[Franco 2007] Franco, M.; Johansson, M.; Karlsson, A. Depletion of mitochondrial DNA by down-regulation of deoxyguanosine kinase expression in non-proliferating HeLa cells (2007), Exp. Cell Res., 313, 2687-2694.
[Sandrini 2007] Sandrini, M.P.B.; Soederbom, F.; Mikkelsen, N.E.; Piskur, J. Dictyostelium discoideum salvages purine deoxyribonucleosides by highly specific bacterial-like deoxyribonucleoside kinases (2007), J. Mol. Biol., 369, 653-664.
[Dimmock 2008a] Dimmock, D.P.; Zhang, Q.; Dionisi-Vici, C.; Carrozzo, R.; Shieh, J.; Tang, L.Y.; Truong, C.; Schmitt, E.; Sifry-Platt, M.; Lucioli, S.; Santorelli, F.M.; Ficicioglu, C.H.; Rodriguez, M.; Wierenga, K.; Enns, G.M.; Longo, N.; Lipson, M.H.; Vallance, H.; Craigen, W.J.; Scaglia, F.; Wong, L.J. Clinical and molecular features of mitochondrial DNA depletion due to mutations in deoxyguanosine kinase (2008), Hum. Mutat., 29, 330-331.
[Dimmock 2008b] Dimmock, D.P.; Dunn, J.K.; Feigenbaum, A.; Rupar, A.; Horvath, R.; Freisinger, P.; Mousson de Camaret, B.; Wong, L.J.; Scaglia, F. Abnormal neurological features predict poor survival and should preclude liver transplantation in patients with deoxyguanosine kinase deficiency (2008), Liver Transpl., 14, 1480-1485.
[Saada 2008] Saada, A. Mitochondrial deoxyribonucleotide pools in deoxyguanosine kinase deficiency (2008), Mol. Genet. Metab., 95, 169-173.
[Fyrberg 2008] Fyrberg, A.; Albertioni, F.; Lotfi, K. RNAi depletion of deoxycytidine and deoxyguanosine kinase in human leukemic CEM cells (2008), Nucleosides Nucleotides Nucleic Acids, 27, 712-719.
[Pronicka 2011] Pronicka, E.; Weglewska-Jurkiewicz, A.; Taybert, J.; Pronicki, M.; Szymanska-Debinska, T.; Karkucinska-Wieckowska, A.; Jakobkiewicz-Banecka, J.; Kowalski, P.; Piekutowska-Abramczuk, D.; Pajdowska, M.; Socha, P.; Sykut-Cegielska, J.; Wegrzyn, G. Post mortem identification of deoxyguanosine kinase (DGUOK) gene mutations combined with impaired glucose homeostasis and iron overload features in four infants with severe progressive liver failure (2011), J. Appl. Genet., 52, 61-66.
[Buchaklian 2012] Buchaklian, A.H.; Helbling, D.; Ware, S.M.; Dimmock, D.P. Recessive deoxyguanosine kinase deficiency causes juvenile onset mitochondrial myopathy (2012), Mol. Genet. Metab., 107, 92-94.
[Sun 2014a] Sun, R.; Eriksson, S.; Wang, L. Zidovudine induces downregulation of mitochondrial deoxynucleoside kinases: implications for mitochondrial toxicity of antiviral nucleoside analogs (2014), Antimicrob. Agents Chemother., 58, 6758-6766.
[Sun 2014b] Sun, R.; Eriksson, S.; Wang, L. Down-regulation of mitochondrial thymidine kinase 2 and deoxyguanosine kinase by didanosine: implication for mitochondrial toxicities of anti-HIV nucleoside analogs (2014), Biochem. Biophys. Res. Commun., 450, 1021-1026.
[Li 2015] Li, Y.; Ding, Q.; Ou, L.; Qian, Y.; Zhang, J. One-pot process of 2-deoxyguanylic acid catalyzed by a multi-enzyme system (2015), Biotechnol. Bioprocess Eng., 20, 37-43.
[Vilarinho 2016] Vilarinho, S.; Sari, S.; Yilmaz, G.; Stiegler, A.L.; Boggon, T.J.; Jain, D.; Akyol, G.; Dalgic, B.; Guenel, M.; Lifton, R.P. Recurrent recessive mutation in deoxyguanosine kinase causes idiopathic noncirrhotic portal hypertension (2016), Hepatology, 63, 1977-1986.
[Lin 2019] Lin, S.; Huang, C.; Sun, J.; Bollt, O.; Wang, X.; Martine, E.; Kang, J.; Taylor, M.D.; Fang, B.; Singh, P.K.; Koomen, J.; Hao, J.; Yang, S. The mitochondrial deoxyguanosine kinase is required for cancer cell stemness in lung adenocarcinoma (2019), EMBO Mol. Med., 11, e10849 .
[Mutahir 2016] Mutahir, Z.; Christiansen, L.S.; Clausen, A.R.; Berchtold, M.W.; Gojkovic, Z.; Munch-Petersen, B.; Knecht, W.; Piskur, J. Gene duplications and losses among vertebrate deoxyribonucleoside kinases of the non-TK1 family (2016), Nucleosides Nucleotides Nucleic Acids, 35, 677-690 .
[Fang 2017] Fang, W.; Song, P.; Xie, X.; Wang, J.; Lu, Y.; Li, G.; Abuduxikuer, K. A fatal case of mitochondrial DNA depletion syndrome with novel compound heterozygous variants in the deoxyguanosine kinase gene (2017), Oncotarget, 8, 84309-84319 .